Organism: Cronobacter sakazakii (strain ATCC BAA-894) (Enterobacter sakazakii)

Member: Galactokinase, gene galK (ESA_02588), UniProt A7MIX5, EC 2.7.1.6
  alpha-D-galactose + ATP = alpha-D-galactose 1-phosphate + ADP + H(+) [RHEA:13553]
  Location: Cytoplasm
  Function: Catalyzes the transfer of the gamma-phosphate of ATP to D-galactose to form alpha-D-galactose-1-phosphate (Gal-1-P).
  Evidence for the pathway: by sequence model

Pathway: galactose metabolism (carbohydrate metabolism) in Cronobacter sakazakii (strain ATCC BAA-894) (Enterobacter sakazakii).
